91 reactions in ModelSEED biochemistry, ordered through shared intermediates.

1. rxn00495 | L-phenylalanine ammonia-lyase (trans-cinnamate-forming) | L-Phenylalanine <=> NH3 + (E)-Cinnamate | EC 4.3.1.24, 4.3.1.25, 4.3.1.5; dG'0 -1.0 +/- 0.2 kcal/mol (openTECR)
2. rxn01611 | trans-cinnamate,NADPH:oxygen oxidoreductase (4-hydroxylating) | NADPH + O2 + H+ + (E)-Cinnamate => H2O + NADP + 4-Coumarate | EC 1.14.13.11
3. rxn01182 | 4-Coumarate:CoA ligase (AMP-forming) | ATP + CoA + 4-Coumarate <=> PPi + AMP + 4-Coumaroyl-CoA | EC 6.2.1.12; dG'0 -2.8 +/- 0.4 kcal/mol (eQuilibrator)
4. rxn01181 | 4-Hydroxycinnamyl aldehyde:NADP+ oxidoreductase (CoA-hydroxycinnamoylating) | NADPH + H+ + 4-Coumaroyl-CoA <=> NADP + CoA + p-Coumaraldehyde | EC 1.2.1.44; dG'0 1.6 +/- 0.4 kcal/mol (eQuilibrator)
5. rxn02814 | 4-coumaryl alcohol:NADP+ oxidoreductase | NADPH + H+ + p-Coumaraldehyde <=> NADP + p-Coumaryl alcohol | EC 1.1.1.195; dG'0 -6.9 +/- 0.3 kcal/mol (eQuilibrator)
6. rxn00943 | Palmitoyl-CoA hydrolase | H2O + Palmitoyl-CoA => CoA + H+ + Palmitate | EC 3.1.2.2, 3.1.2.22; dG'0 -6.7 +/- 1.5 kcal/mol (dGPredictor)
7. rxn46340 | unnamed reaction | O2 + Palmitate + Reduced flavin <=> H2O + Flavin
8. rxn01887 | coniferyl alcohol:NADP+ oxidoreductase | NADP + Coniferol <=> NADPH + H+ + Ferulaldehyde | EC 1.1.1.194, 1.1.1.195; dG'0 0.8 +/- 0.7 kcal/mol (openTECR)
9. rxn01570 | Coniferyl aldehyde:NADP+ oxidoreductase (CoA-feruloylating) | NADP + CoA + Ferulaldehyde <=> NADPH + H+ + Feruloyl-CoA | EC 1.2.1.44; dG'0 0.0 +/- 0.5 kcal/mol (eQuilibrator)
10. rxn01718 | Feruloyl-CoA:tyramine N-(hydroxycinnamoyl)transferase | Feruloyl-CoA + Tyramine <=> CoA + H+ + N-Feruloyltyramine | EC 2.3.1.110; dG'0 -5.4 +/- 0.6 kcal/mol (eQuilibrator)
11. rxn03016 | trans-5-O-(4-coumaroyl)-D-quinate,NADPH:oxygen oxidoreductase (3'-hydorxylating) | NADPH + O2 + H+ + p-Coumaroyl quinic acid => H2O + NADP + Chlorogenate | EC 1.14.13.36
12. rxn01429 | Caffeoyl-CoA:quinate O-(3,4-dihydroxycinnamoyl)transferase | Quinate + Caffeoyl-CoA <=> CoA + Chlorogenate | EC 2.3.1.133, 2.3.1.99, 3.1.2.-
13. rxn05136 | p-coumaroyl-CoA:quinate hydroxycinnamoyltransferase | CoA + p-Coumaroyl quinic acid => 4-Coumaroyl-CoA + Quinate | EC 2.3.1.133
14. rxn01743 | 4-Coumaroyl-CoA:shikimate O-(hydroxycinnamoyl)transferase | 4-Coumaroyl-CoA + Shikimate <=> CoA + 4-Coumaroylshikimate | EC 2.3.1.133
15. rxn23801 | RXN-2581.c | NADPH + O2 + H+ + 4-Coumaroylshikimate => H2O + NADP + caffeoylshikimate | EC 1.14.13.36
16. rxn23803 | RXN-2621.c | CoA + caffeoylshikimate <=> Caffeoyl-CoA + Shikimate | EC 3.1.2.-
17. rxn01426 | S-Adenosyl-L-methionine:caffeoyl-CoA 3-O-methyltransferase | S-Adenosyl-L-methionine + Caffeoyl-CoA <=> S-Adenosyl-homocysteine + H+ + Feruloyl-CoA | EC 2.1.1.104
18. rxn15971 | feruloyl-CoA:16-hydroxypalmitate feruloyltransferase | Feruloyl-CoA + 16-Hydroxypalmitate <=> CoA + 16-Feruloyloxypalmitate | EC 2.3.1.188; dG'0 -1.3 +/- 0.6 kcal/mol (eQuilibrator)
19. rxn05800 | UDP-glucose:glycogen 4-alpha-D-glucosyltransferase | UDP => UDP-glucose | EC 2.4.1.11, 2.4.1.12, 2.4.1.168, 2.4.1.183, 2.4.1.34; dG'0 -59.7 +/- 1.6 kcal/mol (dGPredictor)
20. rxn06535 | UDP-D-xylose:1,4-beta-D-xylan 4-beta-D-xylosyltransferase | UDP => UDP-xylose | EC 2.4.2.24
21. rxn25681 | XGA xylosyltransferase | UDP-xylose + 1-4-alpha-D-galacturonosyl <=> UDP + Xylogalacturonan | EC 2.4.2.41
22. rxn06659 | UDP-D-galacturonate:1,4-alpha-poly-D-galacturonate 4-alpha-D-galacturonosyltransferase | UDP => UDPgalacturonate | EC 2.4.1.43
23. rxn08440 | lauroyl-CoA hydrolase | H2O + Lauroyl-CoA => CoA + H+ + ddca | EC 3.1.2.2; dG'0 -6.7 +/- 1.5 kcal/mol (dGPredictor)
24. rxn45752 | unnamed reaction | O2 + ddca + Reduced flavin <=> H2O + H+ + Flavin + 7-hydroxydodecanoate | EC 1.14.14.130
25. rxn42506 | butanoate:CoA ligase (AMP-forming) | ATP + CoA + 7-hydroxydodecanoate <=> PPi + AMP + 7-hydroxydodecanoyl-CoA | dG'0 -3.2 +/- 1.6 kcal/mol (dGPredictor)
26. rxn44956 | unnamed reaction | 3 H+ + 3 Malonyl-CoA + 7-hydroxydodecanoyl-CoA <=> 4 CoA + 3 CO2 + 2-(8-hydroxy-2-oxotridecyl)-6-oxopyran-4-olate
27. rxn43125 | unnamed reaction | NADP + 2-(2,8-dihydroxytridecyl)-6-oxopyran-4-olate <=> NADPH + H+ + 2-(8-hydroxy-2-oxotridecyl)-6-oxopyran-4-olate | dG'0 6.3 +/- 0.3 kcal/mol (eQuilibrator)
28. rxn08444 | Stearoyl-CoA hydrolase | H2O + strcoa => CoA + H+ + ocdca | EC 3.1.2.2; dG'0 -6.7 +/- 1.5 kcal/mol (dGPredictor)
29. rxn40915 | unnamed reaction | O2 + ocdca + Reduced flavin <=> H2O + H+ + Flavin + 18-hydroxyoctadecanoate | EC 1.14.14.80
30. rxn43195 | unnamed reaction | ATP + CoA + 18-hydroxyoctadecanoate <=> PPi + AMP + 18-hydroxy-octadecanoyl-CoA | dG'0 -3.2 +/- 1.6 kcal/mol (dGPredictor)
31. rxn42300 | unnamed reaction | 2 NADPH + 2 H+ + 18-hydroxy-octadecanoyl-CoA <=> 2 NADP + CoA + 1,18-octadecane-diol | dG'0 -5.3 +/- 0.6 kcal/mol (eQuilibrator)
32. rxn12329 | RXN-9666.c | H2O + cis-octadec-9-enoyl-coa => CoA + H+ + Oleate | EC 3.1.2.-, 3.1.2.2; dG'0 -6.7 +/- 1.5 kcal/mol (dGPredictor)
33. rxn25849 | RXN-9804.c | Oleate + A-LIPID-HYDROPEROXIDE <=> cis-9,10-Epoxystearic acid + Alcohols | EC 1.11.-.-
34. rxn16291 | cis-9,10-epoxystearate,NADPH:oxygen oxidoreductase (18-hydroxylating) | NADPH + O2 + H+ + cis-9,10-Epoxystearic acid => H2O + NADP + 9,10-Epoxy-18-hydroxystearate | EC 1.14.-.-, 1.14.13.-
35. rxn16304 | 9,10-epoxy-18-hydroxystearate hydrolase | H2O + 9,10-Epoxy-18-hydroxystearate <=> 9,10,18-Trihydroxystearate | EC 3.3.2.-; dG'0 3.8 +/- 0.7 kcal/mol (eQuilibrator)
36. rxn16298 | 16-hydroxypalmitate,NADPH:oxygen oxidoreductase (10-hydroxylating) | NADPH + O2 + H+ + 16-Hydroxypalmitate => H2O + NADP + 10,16-Dihydroxyhexadecanoic acid | EC 1.14.-.-
37. rxn17379 | UDP-glycogen synthase | UDP => UDP-GLUCOSE | EC 2.4.1.11, 2.4.1.12, 2.4.1.168, 2.4.1.34; dG'0 -60.5 +/- 1.8 kcal/mol (dGPredictor)
38. rxn20882 | RXN-1021.c | NADP + CoA + Very-Long-Chain-Aldehydes <=> NADPH + H+ + VERY-LONG-CHAIN-FATTY-ACYL-COA | EC 1.2.1.50
39. rxn27019 | RXNQT-4192.c | 2 NADPH + 2 H+ + VERY-LONG-CHAIN-FATTY-ACYL-COA <=> 2 NADP + CoA + Very-Long-Chain-Alcohols | EC 1.2.1.-
40. rxn27027 | RXNQT-4193.c | Fatty-Acyl-CoA + Very-Long-Chain-Alcohols <=> CoA + Wax-Esters | EC 2.3.1.75
41. rxn20889 | RXN-1025.c | Very-Long-Chain-Aldehydes <=> CO + Alkanes | EC 4.1.99.5
42. rxn20883 | RXN-1022.c | Alkanes <=> Secondary-Alcohols
43. rxn20885 | RXN-1023.c | Secondary-Alcohols <=> 2 H+ + LONG-CHAIN-KETONE
44. rxn22473 | RXN-12155.c | 2 NADPH + O2 + Docosanoate => H2O + 2 NADP + 22-Hydroxydocosanoate | EC 1.14.13.-
45. rxn22476 | RXN-12156.c | NADP + 22-Hydroxydocosanoate <=> NADPH + H+ + 22-Oxo-docosanoate | EC 1.1.1.-; dG'0 6.9 +/- 0.3 kcal/mol (eQuilibrator)
46. rxn22477 | RXN-12157.c | H2O + NADP + 22-Oxo-docosanoate => NADPH + 2 H+ + Docosanedioate | EC 1.2.1.-; dG'0 -9.0 +/- 0.4 kcal/mol (eQuilibrator)
47. rxn22512 | RXN-12186.c | 2 NADPH + O2 + Fatty-Acids <=> H2O + 2 NADP + IN-CHAIN-HYDROXY-FATTY-ACID
48. rxn22510 | butanoate:CoA ligase (AMP-forming) | ATP + CoA + IN-CHAIN-HYDROXY-FATTY-ACID <=> PPi + AMP + HYDROXY-ACYL-COA | EC 6.2.1.-
49. rxn23767 | RXN-2081.c | S-Adenosyl-L-methionine + 1-4-alpha-D-galacturonosyl <=> S-Adenosyl-homocysteine + Methylesterified-homogalacturonan | EC 2.1.1.-
50. rxn25365 | RXN-9093.c | 1-4-beta-Xylan + UDP-L-ARABINOSE <=> UDP + Arabinoxylan | EC 2.4.2.-
51. rxn25366 | RXN-9094.c | UDPglucuronate + 1-4-beta-Xylan <=> UDP + Glucuronoxylans | EC 2.4.1.-
52. rxn25847 | RXN-9802.c | NADP + 16-Hydroxypalmitate <=> NADPH + H+ + 16-Oxo-palmitate | EC 1.1.1.-; dG'0 6.9 +/- 0.3 kcal/mol (eQuilibrator)
53. rxn25848 | RXN-9803.c | H2O + NADP + 16-Oxo-palmitate => NADPH + 2 H+ + Hexadecanedioate | EC 1.2.1.-; dG'0 -9.0 +/- 0.4 kcal/mol (eQuilibrator)
54. rxn41899 | unnamed reaction | S-Adenosyl-L-methionine + 1-4-alpha-D-galacturonosyl <=> S-Adenosyl-homocysteine + H+ + Pectin
55. rxn42024 | unnamed reaction | CoA => 4-Coumaroyl-CoA + Quinate | EC 2.3.1.133
56. rxn42755 | unnamed reaction | ATP + CoA + 16-Hydroxypalmitate <=> PPi + AMP + 16-hydroxy-hexadecanoyl-CoA | dG'0 -3.2 +/- 1.6 kcal/mol (dGPredictor)
57. rxn43087 | unnamed reaction | NADPH + O2 + H+ + 16-hydroxy-hexadecanoyl-CoA => H2O + NADP + 10,16-dihydroxypalmitoyl-CoA
58. rxn42784 | unnamed reaction | Very-Long-Chain-Aldehydes <=> CO + Very-Long-Chain-Alkanes
59. rxn43938 | unnamed reaction | O2 + p-Coumaroyl quinic acid + Reduced flavin <=> H2O + H+ + Chlorogenate + Flavin
60. rxn45177 | unnamed reaction | UDP-L-arabinose + 1-4-beta-Xylan <=> UDP + Arabinoxylan
61. rxn46984 | behenate omega-hydroxylase | O2 + Behenoyl-CoA + Reduced flavin <=> H2O + H+ + Flavin + 22-hydroxy-docosanoyl-CoA
62. rxn44768 | unnamed reaction | NADP + 22-hydroxy-docosanoyl-CoA <=> NADPH + H+ + 22-oxo-behenoyl-CoA | dG'0 6.9 +/- 0.3 kcal/mol (eQuilibrator)
63. rxn44416 | unnamed reaction | H2O + NADP + 22-oxo-behenoyl-CoA => NADPH + 2 H+ + 22-carboxy-docosanoyl-CoA | dG'0 -10.1 +/- 0.4 kcal/mol (eQuilibrator)
64. rxn01427 | Caffeate:CoA ligase (AMP-forming) | ATP + CoA + Caffeate <=> PPi + AMP + Caffeoyl-CoA | EC 6.2.1.12; dG'0 -1.6 +/- 0.4 kcal/mol (eQuilibrator)
65. rxn01571 | Ferulate:CoA ligase (AMP-forming) | ATP + CoA + Ferulate <=> PPi + AMP + Feruloyl-CoA | EC 6.2.1.12, 6.2.1.34; dG'0 -2.8 +/- 0.4 kcal/mol (eQuilibrator)
66. rxn02414 | S-Adenosyl-L-methionine:3,4-dihydroxy-trans-cinnamate 3-O-methyltransferase | S-Adenosyl-L-methionine + Caffeate <=> S-Adenosyl-homocysteine + H+ + Ferulate | EC 2.1.1.68
67. rxn02758 | Sinapyl alcohol:NADP+ oxidoreductase | NADPH + H+ + Sinapaldehyde <=> NADP + Sinapyl alcohol | EC 1.1.1.195; dG'0 -6.9 +/- 0.3 kcal/mol (eQuilibrator)
68. rxn04426 | R06572 | NADPH + O2 + H+ + Ferulaldehyde => H2O + NADP + 5-Hydroxyconiferaldehyde | EC 1.14.13.-
69. rxn04430 | S-adenosyl-L-methionine:3,4-dihydroxy-trans-cinnamate 3-O-methyltransferase | S-Adenosyl-L-methionine + 5-Hydroxyconiferaldehyde <=> S-Adenosyl-homocysteine + H+ + Sinapaldehyde | EC 2.1.1.68
70. rxn16300 | 9,10-dihydroxystearate,NADPH:oxygen oxidoreductase (18-hydroxylating) | NADPH + O2 + H+ + 9,10-Dihydroxystearic acid => H2O + NADP + 9,10,18-Trihydroxystearate | EC 1.14.-.-, 1.14.13.-
71. rxn16306 | 9,10-epoxystearate hydrolase | H2O + cis-9,10-Epoxystearic acid <=> 9,10-Dihydroxystearic acid | EC 3.3.2.-; dG'0 3.8 +/- 0.7 kcal/mol (eQuilibrator)
72. rxn46531 | unnamed reaction | O2 + 9,10-Dihydroxystearic acid + Reduced flavin <=> H2O + H+ + Flavin + 9,10,18-Trihydroxystearate
73. rxn20994 | RXN-1064.c | 18-Hydroxyoleate + A-LIPID-HYDROPEROXIDE <=> 9,10-Epoxy-18-hydroxystearate + Alcohols | EC 1.11.-.-
74. rxn21324 | RXN-1103.c | NADPH + O2 + H+ + 4-Coumarate => H2O + NADP + Caffeate
75. rxn23772 | RXN-2121.c | NADP + 18-Hydroxyoleate <=> NADPH + H+ + 18-Oxooleate | EC 1.1.1.-; dG'0 6.9 +/- 0.3 kcal/mol (eQuilibrator)
76. rxn23773 | RXN-2122.c | H2O + NADP + 18-Oxooleate => NADPH + 2 H+ + Octadec-9-ene-1,18-dioic-acid | EC 1.2.1.-; dG'0 -9.0 +/- 0.4 kcal/mol (eQuilibrator)
77. rxn45490 | unnamed reaction | ATP + CoA + Octadec-9-ene-1,18-dioic-acid <=> PPi + AMP + 18-carboxyl oleoyl-CoA | dG'0 -3.2 +/- 1.6 kcal/mol (dGPredictor)
78. rxn41607 | unnamed reaction | O2 + cis-9,10-Epoxystearic acid + Reduced flavin <=> H2O + H+ + Flavin + 9,10-Epoxy-18-hydroxystearate
79. rxn41957 | unnamed reaction | Very-Long-Chain-Alcohols + Long-Chain-Acyl-CoAs <=> CoA + VLC-alcohol-LC-acyl-ester | EC 2.3.1.75
80. rxn42893 | unnamed reaction | 18-Hydroxyoleate + A-LIPID-HYDROPEROXIDE <=> Alcohol + 9,10-Epoxy-18-hydroxystearate
81. rxn43159 | unnamed reaction | O2 + 4-Coumarate + Reduced flavin <=> H2O + H+ + Caffeate + Flavin | EC 1.14.14.96
82. rxn44245 | unnamed reaction | ATP + CoA + 18-Hydroxyoleate <=> PPi + AMP + (9Z)-18-hydroxyoctadec-9-enoyl-CoA | dG'0 -3.2 +/- 1.6 kcal/mol (dGPredictor)
83. rxn44841 | unnamed reaction | 2 NADPH + 2 H+ + (9Z)-18-hydroxyoctadec-9-enoyl-CoA <=> 2 NADP + CoA + (9Z)-octadec-9-ene-1,18-diol | dG'0 -5.3 +/- 0.6 kcal/mol (eQuilibrator)
84. rxn44484 | unnamed reaction | Acceptor + Secondary-Alcohols <=> Donor-H2 + LONG-CHAIN-KETONE
85. rxn44848 | unnamed reaction | O2 + 4-Coumaroylshikimate + Reduced flavin <=> H2O + H+ + Flavin + caffeoylshikimate
86. rxn45081 | unnamed reaction | O2 + Oleate + Reduced flavin <=> H2O + H+ + Flavin + 18-Hydroxyoleate
87. rxn45647 | unnamed reaction | Oleate + A-LIPID-HYDROPEROXIDE <=> Alcohol + cis-9,10-Epoxystearic acid
88. rxn45793 | unnamed reaction | O2 + Ferulaldehyde + Reduced flavin <=> H2O + H+ + 5-Hydroxyconiferaldehyde + Flavin
89. rxn46087 | unnamed reaction | 2 NADPH + 2 H+ + 16-hydroxy-hexadecanoyl-CoA <=> 2 NADP + CoA + 1,16-hexadecandiol | dG'0 -5.3 +/- 0.6 kcal/mol (eQuilibrator)
90. rxn47970 | unnamed reaction | O2 + (E)-Cinnamate + Reduced flavin <=> H2O + H+ + 4-Coumarate + Flavin | EC 1.14.14.91
91. rxn47988 | unnamed reaction | 2 NADPH + 2 H+ + 7-hydroxydodecanoyl-CoA <=> 2 NADP + CoA + dodecane-1,7-diol | dG'0 -5.3 +/- 0.6 kcal/mol (eQuilibrator)

These steps belong to the MetaCyc pathway Plant Cell Structures.
Classes: Cell Structure Biosynthesis
Contains: 1,3-β-D-glucan biosynthesis; cellulose biosynthesis; chlorogenic acid biosynthesis I; chlorogenic acid biosynthesis II; cuticular wax biosynthesis; cutin biosynthesis; Epidermal Structures; esterified suberin biosynthesis; homogalacturonan biosynthesis; phenylpropanoid biosynthesis; phenylpropanoid biosynthesis, initial reactions; Primary Cell Wall; Secondary Cell Wall; sporopollenin precursors biosynthesis; suberin monomers biosynthesis; xylan biosynthesis; xylogalacturonan biosynthesis